# Deafness, X-linked
KEGG disease H01209
Category: Nervous system disease

Hereditary deafness is divided into syndromic forms (in which hearing loss is associated with a variety of other anomalies) and non-syndromic forms. Non-syndromic forms are responsible for 70% of the cases of hereditary etiology and syndromic cases represent 30% of them. Among the forms of heritage, autosomal-recessive inheritance is the most frequent one (75%-85%), followed by autosomal-dominant inheritance (12-13%) and X-linked or mitochondrial, with 2-3% of the cases of non-syndromic hearing loss. X-linked deafness is clinically and genetically heterogeneous disorder. PRPS1 and POU3F4 have been identified as the genes to be implicated in X-linked non-syndromic hearing loss.

## Genes
  (DFNX1) PRPS1 (phosphoribosyl pyrophosphate synthetase 1)
  (DFNX2) POU3F4 (POU class 3 homeobox 4)
  (DFNX4) SMPX (small muscle protein X-linked)
  (DFNX5) AIFM1 (apoptosis inducing factor mitochondria associated 1)
  (DFNX6) COL4A6 (collagen type IV alpha 6 chain)

## Pathways
  Focal adhesion (hsa04510)
  ECM-receptor interaction (hsa04512)

## Classification
  Human diseases > Nervous system diseases > Ear disease
  Human diseases in ICD-11 classification > 10 Diseases of the ear or mastoid process > Disorders with hearing impairment > AB50  Congenital hearing impairment

## Cross-references
  ICD-11: AB50
  ICD-10: H91.9
  MeSH: C564433 C536424 C564727 C564723 C564472
  OMIM: 304500 304400 300066 300614 300914

## References
  Piatto VB et al. Molecular genetics of non-syndromic deafness. Braz J Otorhinolaryngol 71:216-23 (2005) doi:10.1590/S0034-72992005000200016
  Liu X et al. Loss-of-function mutations in the PRPS1 gene cause a type of nonsyndromic X-linked sensorineural deafness, DFN2. Am J Hum Genet 86:65-71 (2010) doi:10.1016/j.ajhg.2009.11.015
  Lee HK et al. Clinical and molecular characterizations of novel POU3F4 mutations reveal that DFN3 is due to null function of POU3F4 protein. Physiol Genomics 39:195-201 (2009) doi:10.1152/physiolgenomics.00100.2009
  Abdelfatah N et al. A novel deletion in SMPX causes a rare form of X-linked progressive hearing loss in two families due to a founder effect. Hum Mutat 34:66-9 (2013) doi:10.1002/humu.22205
  Zong L et al. Mutations in apoptosis-inducing factor cause X-linked recessive auditory neuropathy spectrum disorder. J Med Genet 52:523-31 (2015) doi:10.1136/jmedgenet-2014-102961
  Rost S et al. Novel form of X-linked nonsyndromic hearing loss with cochlear malformation caused by a mutation in the type IV collagen gene COL4A6. Eur J Hum Genet 22:208-15 (2014) doi:10.1038/ejhg.2013.108
